Text mining of the figure suggests these Homo sapiens genes: GNA14, GNAQ, GNA15, GNA11, PLCZ1, GPR68, PLCD1, TRPV1, PLCB2, PLCB4, PLCB3, PLCG2, PLCD4, PLCG1, PLCD3, PLCB1, PLCE1

Caption: There are two components for Ca2+ elevation in response to elevated external protons, one is ASIC/TRPV1 channel and another is OGR1protein. On one side, ASICs and TRPV1 can be activated by acidosis solution and mediate extracellular Ca2+ entry. On the other side, OGR1 mediates mobilization of intracellular Ca2+ from SR via OGR1-PLC-IP3-IP3R signaling pathway.
Paper: Multiple H+ sensors mediate the extracellular acidification-induced [Ca2+]i elevation in cultured rat ventricular cardiomyocytes. Yuan-Lang Hu, et al. Sci Rep. 2017;7:44951. PMC5362981, F8
Pathway figure: Multiple H+ sensors mediate the extracellular acidification-induced [Ca2+]i elevation in cultured rat ventricular cardiomyocytes
